CDCA4: pathway-derived functional interactions
Reactome functional interaction network. Organism: Homo sapiens.

- CDCA4 is acted on by [expression control] E2F1.